clobenpropit
organism not stated, Comparative Toxicogenomics Database, MeSH C086108

Interactions in context:
- clobenpropit binds to and results in decreased activity of HRH3 protein (PMID 16354729, 9050021)
- clobenpropit binds to and results in increased activity of HRH3 protein (PMID 22363581)
- clobenpropit binds to and results in increased activity of HRH4 protein (PMID 17346280, 22363581)
